Pathway figure: Proposed NNG biosynthesis pathways
Paper: Hydrazinoacetic acid is a biosynthetic precursor of the bacterially produced nitramine, N-nitroglycine. Gabriel Padilla, et al. Appl Environ Microbiol. 2026 Jun;92(6). PMC13274452, F2

Caption: Proposed NNG biosynthesis pathways. The nitro group and its proposed origin in each proposed pathway are colored red
